(R)-3-hydroxy-2-oxo-4-(phosphonatoooxy)butanoate (Homo sapiens): relations recorded in HumanCyc
Pathway Commons derived these pairs by rule from the database's reactions. Any PMIDs belong to those reactions, and may not test the pair.

(R)-3-hydroxy-2-oxo-4-(phosphonatoooxy)butanoate is produced from 2-oxoglutarate(2-); 4-(phosphonatooxy)-L-threonine(2-).